# Bartter syndrome
KEGG disease H00239
Category: Endocrine and metabolic disease

Bartter syndrome is a heterogeneous rare disease unified by autosomal recessive transmission. Bartter syndrome is characterized by impaired salt reabsorption in the thick ascending loop of Henle with elevated aldosterone excretion resulting in salt wasting, hypokalemic metabolic alkalosis, and hypercalciuria. Type 1 and 2 are the neonatal type but genetically, clinically, and biochemically different. Type 4A shows Bartter syndrome with sensorineural deafness. Type 3 is classic Bartter syndrome. Autosomal dominant hypocalcemia with Bartter syndrome (HYPOC1) is characterized by hypocalcemic hypercalciuria with parathyroid hormone suppression.

Genes
- (BARTS1) SLC12A1 (solute carrier family 12 member 1)
- (BARTS2) KCNJ1 (potassium inwardly rectifying channel subfamily J member 1)
- (BARTS3) CLCNKB (chloride voltage-gated channel Kb)
- (BARTS4A) BSND (barttin CLCNK type accessory subunit beta)
- (BARTS4B) CLCNKA,CLCNKB (double mutation) (chloride voltage-gated channel Ka; chloride voltage-gated channel Kb)
- (BARTS5) MAGED2 (MAGE family member D2)
- (HYPOC1) CASR (calcium sensing receptor)

Pathways
- Aldosterone-regulated sodium reabsorption (hsa04960)

Subgroups
- Autosomal dominant hypocalcemia with Bartter syndrome (HYPOC1)

Classification
- Human diseases in ICD-11 classification > 16 Diseases of the genitourinary system > Diseases of the urinary system > GB90  Certain specified disorders of kidney or ureter

Cross-references
- ICD-11: GB90.43
- MeSH: D001477
- OMIM: 601678 241200 607364 602522 613090 300971

References
- Kleta R and Bockenhauer D. Bartter syndromes and other salt-losing tubulopathies. Nephron Physiol 104:p73-80 (2006) doi:10.1159/000094001
- Hebert SC. Bartter syndrome. Curr Opin Nephrol Hypertens 12:527-32 (2003) doi:10.1097/01.mnh.0000088732.87142.43
- Naesens M et al. Bartter's and Gitelman's syndromes: from gene to clinic. Nephron Physiol 96:p65-78 (2004) PMID:15056980 [SLC12A1, KCNJ1, CLCNKB, BSND]
- Schlingmann KP et al. Salt wasting and deafness resulting from mutations in two chloride channels. N Engl J Med 350:1314-9 (2004) PMID:15044642 [CLCNKA, CLCNKB]
- Laghmani K et al. Polyhydramnios, Transient Antenatal Bartter's Syndrome, and MAGED2 Mutations. N Engl J Med 374:1853-63 (2016) PMID:27120771 [MAGED2]
